# Emixustat (USAN/INN)
KEGG drug D10348

[Properties]
Formula: C16H25NO2
Exact mass: 263.1885
Mol weight: 263.37

[Efficacy]
Aging-related macular degeneration therapeutic agent, Visual cycle modulator

[Comment]
Dry age-related macular degeneration

[Cross-references]
CAS: 1141777-14-1
PubChem: 172232442
PDB-CCD: A3V[PDBj]
